Curated chemical-gene interactions, Comparative Toxicogenomics Database
Organism: Mus musculus

Effects on cell and tissue processes:
- [Arsenic Trioxide affects lysine metabolic process] which results in increased abundance of the compound, in Spermatogonia, Cell Line, Transformed (PMID 31846860)

Compound: epsilon-(gamma-glutamyl)-lysine (MeSH C001299)
